EC 3.1.2.3: succinyl-CoA hydrolase (BRENDA)
Reaction: succinyl-CoA + H2O = CoA + succinate
Class: Hydrolases > Acting on ester bonds > Thioester hydrolases
Synonyms: succinyl-CoA acylase, hydrolase, succinyl coenzyme A, succinyl coenzyme A hydrolase, succinyl coenzyme A deacylase, acetyl-CoA thioesterase, ACOT4

Gergely, J.; Hele, P.; Ramakrishnan, C.V. Succinyl and acetyl coenzyme A deacylases (1952), J. Biol. Chem., 198, 323-334.
Organisms: Sus scrofa
Natural substrates and products: succinyl-CoA + H2O -> ?
Substrates and products: succinyl CoA + H2O -> CoA + succinate
Specific activity: change of optical density per min
Source tissue: heart
Molecular weight: 100000 Da (ultracentrifugation)
Temperature optimum: 30 °C (assay at)
Storage: frozen, stable for months
Purification: partial

Westin, M.A.; Hunt, M.C.; Alexson, S.E. The identification of a succinyl-CoA thioesterase suggests a novel pathway for succinate production in peroxisomes (2005), J. Biol. Chem., 280, 38125-38132.
Organisms: Mus musculus
Natural substrates and products: enzyme is responsible for the termination of beta-oxidation of dicarboxylic acids of medium chain length
Substrates and products: glutaryl-CoA + H2O -> CoA + glutarate; succinyl CoA + H2O -> CoA + succinate
KM: 13.3 mM for succinyl-CoA; 37.1 mM for glutaryl-CoA
Specific activity: 1.14 µmol/min/mg (substrate glutaryl-CoA); 3.98 µmol/min/mg (substrate succinyl-CoA)
Localisation: peroxisome
Source tissue: kidney; liver
Post-translational modification: sequence contains a putative consensus type 1 peroxisome targeting signal
Names used: acetyl-CoA thioesterase; ACOT4